Koduru2022 - Lactobacillus plantarum ATCC8014 (BioModels MODEL2210190006): Valine, leucine and isoleucine biosynthesis
Organism: Lactiplantibacillus plantarum
5 reactions and 4 genes.

1. 3-methylbutanal dehydrogenase (acid forming) (3MBALDH), EC 1.1.1.1
   3-methylbutanal + H2O + NAD+ <=> 3-methylbutanoic acid + 2 H+ + NADH  (cytoplasm)

2. isoleucine transaminase (ILETA), EC 2.6.1.42
   2-Oxoglutarate + L-Isoleucine <=> (S)-3-Methyl-2-oxopentanoate + L-Glutamate  (cytoplasm)
   Genes: COBRAProtein407 [CS400_RS10420]

3. leucine transaminase (LEUTA), EC 2.6.1.6
   2-Oxoglutarate + L-Leucine <=> 4-Methyl-2-oxopentanoate + L-Glutamate  (cytoplasm)
   Genes: COBRAProtein407 [CS400_RS10420]

4. L-2-hydroxyisocaproate dehydrogenase (2HXICDH), EC 1.1.1.1
   4-Methyl-2-oxopentanoate + H+ + NADH <=> L-2-hydroxyisocaproate + NAD+  (cytoplasm)
   Genes: COBRAProtein2 [CS400_RS05450] or COBRAProtein3 [CS400_RS10260] or COBRAProtein1 [CS400_RS01575]

5. valine transaminase (VALTA), EC 2.6.1.42
   2-Oxoglutarate + L-Valine <=> 3-Methyl-2-oxobutanoate + L-Glutamate  (cytoplasm)
   Genes: COBRAProtein407 [CS400_RS10420]